Relations of Homo sapiens DZANK1 in Comparative Toxicogenomics Database, through Pathway Commons

DZANK1 is affected by Aflatoxin B2 alpha [PMID 30157460]; aflatoxin B1 [PMID 30157460]; benzo[a]pyrene [PMID 30157460]; benzo[e]pyrene [PMID 30157460]; cadmium atom [PMID 24376830]; crocidolite asbestos [PMID 25351596]; ethyl methanesulfonate [PMID 23649840]; formaldehyde [PMID 23649840]; methapyrilene [PMID 30157460]; methyl methanesulfonate [PMID 23649840]; methylmercury chloride [PMID 28001369]; sodium arsenite [PMID 34032870]; sunitinib [PMID 31533062]; uranium atom [PMID 15672453]; valproic acid [PMID 25979313, 27188386, 29154799].